Signalling pathways activated by extracellular S100 proteins
Role of S100 family proteins in colorectal cancer (CRC): an overview of their potential function as new biomarkers and therapeutic agents. Hamideh Raeisi, et al. Expert Rev Mol Med. 2025;27(NA). PMC12558634, F1

Schematic diagram of the signalling pathways activated by extracellular S100 proteins. These proteins bind to different cell surface receptors, including RAGE, TLR4, EGFR, GPCR, and SR, and subsequently activate several signalling pathways involved in cancer progression. RAGE-mediated signalling activates MAPK, PI3K/AKT, and β-catenin pathways. TLR4-mediated signalling activates MAPK and PI3K/AKT pathways. GPCR, EGFR-, and SR-mediated signalling activate MAPK pathways. The activation of these signalling pathways subsequently activates signalling cascades related to cancer progression, especially NF-κB signalling pathways, leading to the upregulation of genes involved in cell survival, proliferation, differentiation, invasion, metastasis, and drug resistance. Abbreviations: AKT, protein kinase B; AP-1, activator protein 1; c-myc, cellular myelocytomatosis oncogene; EGFR, epidermal growth factor receptor; ERK, extracellular signalling-related kinase; GPCR, G protein coupled receptor; JNK, c-Jun N-terminal kinase; MEK, mitogen-activated protein kinase kinase; mTOR, mammalian target of rapamycin; NF-κB, nuclear factor κB; PI3K, phosphatidyl inositol 3 phosphate; RAGE, receptor for advanced glycation end products; RAF, rapidly accelerated fibrosarcoma; RAS, rat sarcoma virus; SR, scavenger receptor; TCF/LEF, T-cell factor/lymphoid enhancer factor; TLR4, toll-like receptor 4

Candidate Homo sapiens genes, from OCR of the figure and alias matching: TLR4, EGFR, MTOR
